Decrease, Cardiac ejection fraction leads to Heart failure
Key event relationship 1759, AOP-Wiki
Upstream event: Decrease, Cardiac ejection fraction
Downstream event: Heart failure

Part of:
- L-type calcium channel blockade leading to heart failure via decrease in cardiac contractility (AOP 261)